Pathway figure: Insulin-like growth factor 1-Receptor signaling stimulates GRP78 expression through the PI3K/AKT/mTOR/ATF4 axis
Paper: Insulin-like growth factor 1-Receptor signaling stimulates GRP78 expression through the PI3K/AKT/mTOR/ATF4 axis. Dat P. Ha, et al. Cell Signal. ;75:109736-109736. PMC7530066, F9
Candidate Homo sapiens genes, from OCR of the figure and alias matching: IGF1, IGF1R, MTOR, ATF4
Candidate Mus musculus genes, from OCR of the figure and alias matching: Igf1r, Mtor, Atf4

Caption: Proposed model of IGF-1R mediated stimulation of GRP78 via the transcription factor ATF4. Upon ligand stimulation, the IGF-1R activates the PI3K-AKT-mTOR pathway resulting in increased expression of the transcription factor ATF4 which binds to the cAMP Response Element (CRE) in the promoter region of Grp78 gene and upregulates its transcription, leading to increase in GRP78 protein expression.
